PIP5K1A
Organism: Homo sapiens
Identifier: Q99755
Protein name: Phosphatidylinositol 4-phosphate 5-kinase type-1 alpha

Regulation collected from pathway and interaction resources:
1. RAC1 (Ras-related C3 botulinum toxin substrate 1) activates PIP5K1A [ACSN, Wang; PMID 10679324, 11152757, 12480336, 14681219, 16212495]
2. ARF1 (ADP-ribosylation factor 1) activates PIP5K1A [HPRD, SPIKE, Wang; PMID 10589680, 10747863, 16189514]
3. BTK (Tyrosine-protein kinase BTK) acts on PIP5K1A [HPRD, NetPath, PhosphoPoint, SPIKE, Wang; PMID 14614850, 15046600, 14614854]
4. ARF6 (ADP-ribosylation factor 6) activates PIP5K1A [HPRD, SPIKE, Wang; PMID 10589680, 16189514]
5. DVL3 (Segment polarity protein dishevelled homolog DVL-3) activates PIP5K1A [SIGNOR, SignaLink3; PMID 18772438, 23331499]
6. CASP3 (Caspase-3) activates PIP5K1A [HPRD, HPRD-phos, Wang; PMID 11042212]
7. TEC (Tyrosine-protein kinase Tec) acts on PIP5K1A [HPRD, PhosphoPoint, SPIKE; PMID 14614854]
8. Signalling regulators without a cited paper, each activates PIP5K1A: CDC42, CDH1, CTNNA1, CTNNB1, CTNND1, JUP, RAC2, RHOA, ROCK1, ROCK2 [Wang]
9. AR (Androgen receptor) regulates transcription of PIP5K1A [HTRIdb; PMID 20610535]
10. Cleavage at Asp279 by CASP3 [HPRD; PMID 11042212]
11. Binding partners, no direction known: ARF5 [HPRD, SPIKE; PMID 10589680, 16189514]; CADPS [HPRD, SPIKE; PMID 16169070]; DVL1 [SPIKE; PMID 18772438]

Intercellular roles and location: intracellular, plasma membrane, receptor
NetPath pathways: B cell receptor (BCR)
SignaLink pathways: WNT